MNXR202900: reaction in the MetaNetX namespace

Reaction: 2-oxo-3-sulfanylpropanoate + NH4(+) + H2O2 = D-cysteine + O2 + H2O
Mass and charge balanced.
Compounds:
- 2-oxo-3-sulfanylpropanoate (MNXM1214; chebi:57678), C3H3O3S, charge -1, SMILES O=C([O-])C(=O)CS
- NH4(+) (MNXM729302; chebi:28938), H4N, charge 1, SMILES [H][N+]([H])([H])[H]
- H2O2 (MNXM732620; chebi:16240), H2O2, charge 0, SMILES [H]OO[H]
- D-cysteine (MNXM2112; chebi:35236), C3H7NO2S, charge 0, SMILES [NH3+][C@H](CS)C(=O)[O-]
- O2 (MNXM735438; chebi:15379), O2, charge 0, SMILES O=O
- H2O (WATER; mnx:WATER), H2O, charge 0, SMILES [H]O[H]

The same reaction in each source database:
- Rhea 78791: D-cysteine + O2 + H2O = 2-oxo-3-sulfanylpropanoate + H2O2 + NH4(+)
